EC 3.2.1.1: alpha-amylase (BRENDA) (part 45 of 48)

Cloning (continued):
- gene bgtg-1, quantitative real-time PCR BGTG-1 gene expression analysis; Blattella germanica [Myers 2018]
- gene bllj_0710, DNA and amino acid sequence determination and analysis, phylogenetic analysis, recombinant expression of His6-tagged enzyme in Escherichia coli strain MC1061; Bifidobacterium longum [Lee 2016]
- gene GH13Amy-1, DNA and amino acid sequence determination and analysis, isozyme structure comparisons, recombinant expression in Pichia pastoris; Helicoverpa armigera [Bhide 2015]
- gene GH13Amy-2, DNA and amino acid sequence determination and analysis, isozyme structure comparisons, recombinant expression in Pichia pastoris; Helicoverpa armigera [Bhide 2015]
- gene htur2110, sequence comparisons; Haloterrigena turkmenica [Santorelli 2016]
- gene LSA, DNA and amino acid sequence determination and analysis, expression of His-tagged enzyme in Escherichia coli; Lipomyces starkeyi [Kang 2004]
- gene RB5AMG_01539, DNA and amino acid sequence determination and analysis, sequence comparisons and phylogenetic analysis, recombinant expression of His6-tagged enzyme in Escherichia coli strain BL21-CodonPlus (DE3)-RP; Ruminococcus bromii [Jung 2019]
- high level expression of thermostable Bacillus licheniformis alpha-amylase in Escherichia coli strain BL21-CodonPlus(DE3)-RIL mainly in inclusion bodies, subcloning in Escherichia coli strain DH5alpha; Bacillus licheniformis [Rashid 2010]
- high level production in high-cell density culture of the food yeast Candida utilis. Expression of this synthetic gene under the control of the GAP promoter yields biologically active alpha-mylase, accounting for more than 50% of the soluble protein; Saccharolobus solfataricus [Miura 1999]
- high level recombinant expression in Pichia pastoris X-33 host strain using vector pGAPZaA, allowing constitutive expression and secretion of the protein; Thermobifida fusca [Yang 2010a]
- high level recombinant expression in Yarrowia lipolytica strain P01g using the vector pYLSC1 allowing constitutive expression and secretion of the protein; Thermobifida fusca [Yang 2010b]
- homologously expressed in Sulfolobus acidocaldarius; Sulfolobus acidocaldarius [Choi KH 2015]
- hyperexpression in Bacillus subtilis; Bacillus sp. (in: Bacteria) [Ikawa 1998]
- N- and C-terminally truncated alpha-amylase and Ala- and Asp-substituted variants are overexpressed in the recombinant Escherichia coli cells; Bacillus sp. (in: Bacteria) [Lin 2006b]
- neutral amylase; Aspergillus niger [Suganuma 2007]
- overexpressed in Escherichia coli; Thermotoga petrophila [Hameed 2017]
- overexpression of the soluble enzyme in Escherichia coli; Klebsiella pneumoniae [Momma 2004]
- PTFA, DNA and amino acid sequence determination and analysis, expression in Escherichia coli strain BL21(DE3) and MC1061; Pyrococcus furiosus [Yang 2004]
- recombinant expression of chimeric acidic alpha-amylase Ba-Gt-amy in Pichia pastoris strain X33, real-time RT-PCR enzyme expression analysis; Geobacillus thermoleovorans, Bacillus acidicola [Parashar 2017]
- recombinant expression of GST-tagged enzyme; Zunongwangia profunda [Homaei 2016]
- recombinant expression of His-tagged chimeric acidic alpha-amylase Ba-Gt-amy in Escherichia coli strain BL21(DE3), subcloning in Escherichia coli strain DH5alpha; Geobacillus thermoleovorans, Bacillus acidicola [Parashar 2016]
- recombinant expression of His-tagged enzyme in Escherichia coli strain M15; Anoxybacillus sp. GXS-BL [Liao 2019]
- recombinant extracellular enzyme expression in Pichia pastoris strain GS115, highest alpha-amylase activity of 38314 U/ml is obtained with protein content of 28.7 mg/ml after 168 h high-cell density fermentation, the enzyme is secreted; Thermomyces dupontii [Wang 2019]
- secreted and correctly processed by Aspergillus niger; Hordeum vulgare [Juge 1998]
- sequence comparisons and phylogenetic analysis, recombinant expression of His6-tagged enzyme lacking the signal peptide in Escherichia coli strain BL21 Star (DE3); Callosobruchus chinensis [Channale 2016]
- sequence comparisons and phylogenetic analysis, recombinant expression of His6-tagged enzyme lacking the signal peptide in Escherichia coli strain BL21 Star (DE3) in inclusion bodies; Tribolium castaneum [Channale 2016]
- the amplified 1.7 kb DNA fragment is inserted into an expression vector pBV220 to yield the recombinant plasmid pSBAM. The alpha-amylase gene in pSBAM is expressed in Escherichia coli. The production of the novel alpha-amylase activity reaches over 8 units/100 mL of the culture; Saccharolobus shibatae [Liu 2000]
- transfer and heterologous expression of the gene in Xanthomonas campestris ATCC 13951. The transformed Xanthomonas produces similar levels of recombinant alpha-amylase activity, regardless of the carbon source present in growth medium, whereas the native Xanthomonas alpha-amylase production is highly dependent on starch availability and it is supressed in the presence of glucosse or other reducing sugars; Pyrococcus woesei [Konsoula 2008]

Purification:
- 163fold by starch affinity chromatography; Vibrio sp. [Homaei 2016]
- 16fold by ammonium sulfate fractionation and anion exchange chromatography; Bacillus cereus [Homaei 2016]
- 2-propanol, Mono Q, Superose 12; Thermomyces lanuginosus [Petrova 2000]
- 20fold by ammonium sulfate fractionation and hydrophobic interaction chromatography; Anoxybacillus beppuensis [Homaei 2016]
- 24fold by ammonium sulfate fractionation and gel filtration; Wangia sp. C52 [Homaei 2016]
- 38.46fold purified, to near homogeneity; Bacillus amyloliquefaciens [Gangadharan 2009]
- 39fold by ammonium sulfate fractionation and gel filtration; Saccharopolyspora sp. A9 [Homaei 2016]
- 3fold with a yield of 9%; Thermococcus sp. [Wang 2008]
- 44fold by gel filtration; Streptomyces coelicolor A3, Nocardiopsis sp. B2 [Homaei 2016]
- 55fold from culture supernatant by acetone precipitation, ultrafiltration, and gel filtration; Laceyella sacchari [Shukla 2015]
- 5fold by ammonium sulfate fractionation and gel filtration; Pseudomonas sp. K6-28-040 [Homaei 2016]
- accidental co-purification of the native alpha-amylase with carbonic anhydrase VI from saliva by 4-aminobenzenesulfonamide affinity chromatography; Homo sapiens [Fisher 2006]
- acetone, DEAE-Sephacel, Sephacryl S-200; Eleusine coracana [Nirmala 2003]
- acid-stable amylase; Aspergillus niger [Suganuma 2007]
- Ala- and Asp-substituted variants overexpressed in recombinant Escherichia coli cells; Bacillus sp. (in: Bacteria) [Lin 2006b]
- alpha-amylase I; Halalkalibacterium halodurans [Murakami 2007]
- alpha-amylase II; Halalkalibacterium halodurans [Murakami 2007]
- alpha-amylase III; Oryza sativa [Chiba 1991]
- ammonium sulfate precipitation and Q-Sepharose column chromatography; Bacillus sp. (in: Bacteria) [Asoodeh 2010]
- ammonium sulfate precipitation, beta-cyclodextrin-Sepharose column chromatography; Carthamus tinctorius [Ben Elarbi 2009]
- ammonium sulfate precipitation, DEAE-Sepharose column chromatography, and Sephadex G-75gel filtration; Bacillus subtilis [Liu 2010a]
- ammonium sulfate precipitation, Q-Sepharose column chromatography, and Mono Q-Sepharose column chromatography; Geobacillus sp. [Mollania 2010]
- ammonium sulfate, 50°C denaturation, P-cellulose, PAGE, muscle alpha-amylase, 50°C denaturation, DEAE-cellulose, P-cellulose, intestine alpha-amylase; Ascaris suum [Zoltowska 2001]
- ammonium sulfate, beta-cyclodextrin Sepharose 6B; Vigna angularis [Mar 2003]
- ammonium sulfate, DEAE-Sephacel, Phenyl-agarose, Sephacryl S-200, chromatofocusing; Tulipa gesneriana [Ranwala 2000]
- ammonium sulfate, DEAE-Toyopearl, Toyopearl HW-55F; Bacillus sp. (in: Bacteria) [Hagihara 2001]
- Amy I, 85.2fold purified and Amy II, 263fold purified; Eisenia fetida [Ueda 2008]
- AmyD; Aspergillus niger [van der Kaaij 2007]
- DEAE-cellulose, CM-cellulose, Sepharose 6B; Mycothermus thermophilus [Aquino 2003a]
- DEAE-cellulose, Sephadex G-200; Lacticaseibacillus manihotivorans [Aguilar 2000]
- DEAE-Sepharose column chromatography and G-50 gel filtration; Bacillus amyloliquefaciens [Alikhajeh 2010]
- enzyme from normal pancreas and from transplantable pancreatic acinar carcinoma; Rattus norvegicus [Reddy 1987]
- ethanol, DEAE-cellulose, BioGel P-100; Gracilibacillus dipsosauri [Deutch 2002]
- extracellular and membrane-bound enzyme; Bacillus subtilis [Maentsaelae 1979]
- extracellular enzyme from culture supernatant 9.5fold by ammonium sulfate fractionation, anion exchange chromatography, and gel filtration; Aspergillus oryzae [Abdullah 2015]
- extracellular native wild-type and mutant enzymes 14.2fold and 19.6fold, respectively, from culture supernatants by dialysis, ammonium sulfate fractionation, dialysis, and anion exchange chromatography, to homogeneity; Microbacterium foliorum [Roohi 2018]
- from crude cell extracts using acetone precipitation and gel filtration, yields of 45% obtained; Bacillus subtilis [Cho 2007]
- from seeds; Vigna radiata [Tripathi 2008]
- glycogen precipitation and DEAE-Sephacel gel filtration; Sitophilus zeamais [Lopes 2010]
- GST-tagged enzyme 333fold by glutathione affinity chromatography; Zunongwangia profunda [Homaei 2016]
- HiTrap SP column chromatography; Thermotoga neapolitana [Park 2010]
- isonenzyme Amy IW and Amy IC; Gammarus palustris [Guarna 1995]
- Mono Q column chromatography; Ephestia kuehniella [Pytelkova 2009]
- native enzyme 15.3fold to homogeneity from strain A21 by ultrafiltration, gel filtration, and anion exchange chromatography; Bacillus mojavensis [Hmidet 2010]
- native enzyme 17.13fold by ammonium sulfate fractionation and gel filtration; Streptomyces fragilis [Nithya 2017]
- native enzyme 18fold by dialysis, gel filtration, and ultrafiltration; Anoxybacillus sp. AH1 [Acer 2016]
- native enzyme 20fold by ammonium sulfate fractionation and gel filtration; Malus pumila [Kanwal 2004]
- native enzyme 3.4fold by ammonium sulfate fractionation and anion exchange chromatography; Aspergillus flavus [Karim 2018]
- native enzyme 400fold from germinating seeds to homogeneity by ammonium sulfate fractionation, heat treatment at 70°C for 10 min, beta-cyclodextrin affinity chromatography, and gel filtration; Glycine max [Kumari 2010]
- native enzyme 46fold by starch affinity; Penicillium brevicompactum [Balkan 2010]
- native enzyme from culture supernatant 33.1fold by centrifugation at 55000 rpm, dialysis, ultrafiltration, anion exchange chromatography, dialysis, and gel filtration; Haloterrigena turkmenica [Santorelli 2016]
- native enzyme from mantle tissue by insoluble starch affinity chromatography and gel filtration, resolution of two enzyme forms, an aggregated form I and a monomeric form II, 142.4fold and 26.5fold purification, respectively; Mytilus galloprovincialis [Lombrana 2005]
- native enzyme from strain BH072 21.23fold by ammonium sulfate fractionation, dialysis, anion exchange chromatography, and gel filtration; Bacillus amyloliquefaciens [Du 2018]
- native enzyme to homogeneity; Aspergillus awamori [Matsubara 2004]
- native enzyme to homogeneity from strain NCIM 2829 culture filtrate; Bacillus amyloliquefaciens [De 2005]
- native extracellular enzyme 1.63fold by ammonium sulfate fractionation and dialysis; Bacillus sp. MB6 [Paul 2017]
- native extracellular enzyme 13.6fold to homogeneity in a multistep procedure; Geobacillus thermodenitrificans [Ezeji 2006]
- native extracellular enzyme 14.4fold by two steps of ion exchanchromatography; Lactococcus lactis [Wasko 2010]
- native extracellular enzyme 15.7fold by anion exchange chromatography, to homogeneity; Trichoderma pseudokoningii [Abdulaal 2018]
- native extracellular enzyme 163.5fold from culture medium in a one-step process by starch affinity chromatography to homogeneity; Vibrio sp. [Najafi 2005a]
- native extracellular enzyme 37.5fold to homogeneity by ammonium sulfate fractionation, ion exchange and starch affinity chromatography, and gel filtration; Bacillus subtilis [Najafi 2005b]
- native extracellular enzyme 49fold by ammonium sulfate fractionation, dialysis, anion exchange chromatography, and gel filtration; Geobacillus sp. K1C [Sudan 2018]
- native extracellular enzyme 531fold from honey, by ultrafiltration, gel filtration, and both anion and cation exchange chromatography; Apis mellifera [Babacan 2005]
- native extracellular enzyme 7.1fold by acetone precipitation, gel filtration, ultrafiltration, and anion exchange chromatography; Aspergillus oryzae [Bhanja Dey 2015]
- native extracellular enzyme 8.34fold by ammonium sulfate fractionation, gel filtration, and anion exchange chromatography; Bacillus licheniformis [Wu 2018]
- native extracellular enzyme 80.5fold from culture medium by anion exchange chromatography and two steps of gel filtration to homogeneity; Bacillus subtilis [Das 2004]
- native extracellular enzyme 9.5fold by ammonium sulfate fractionation, heat treatment, gel filtration, and anion exchange chromatography; Tepidimonas fonticaldi [Allala 2019]
- native extracellular enzyme from culture medium 16.14fold in a single gel filtration step; Saitozyma flava [Wanderley 2004]
- native extracellular enzyme from culture medium by adsorption chromatography, the enzyme is sensitive to proteolytic degradation during purification and requires PMSF addition for protection; Bacillus amyloliquefaciens [Demirkan 2005]
- native extracellular isozyme BAA from culture medium by ion exchange chromatographyand preparative PAGE; Bacillus sp. (in: Bacteria) [Bernhardsdotter 2005]
- native isozymes AoA1 and AoA2 from larval gut 30.5fold and 65.4fold, respectively, by cation exchange and beta-cyclodextrin affinity chromatography, and gel filtration; Acanthoscelides obtectus [Franco 2005]
- native three isozymes AI-1 and AI-2, and AII 1076fold, 1813fold, and 18fold, respectively, from viscera, to homogeneity by ammonium sulfate fractionation, and two alternating, sequential steps of both gel filtration and ion exchange chromatography; Meretrix lusoria [Tsao 2004]
- neutral amylase; Aspergillus niger [Suganuma 2007]
- Ni-NTA column chromatography, gel filtration; Priestia megaterium [Ghollasi 2010]
- partial; Thermoactinomyces sp., Calvatia gigantea, Weizmannia coagulans, Bacillus licheniformis, Thermomonospora vulgaris, Kocuria varians [Obi 1984, Kekos 1983, Medda 1980, Allam 1975, Adeleye 1990]
- partial 2.4fold purification of native enzyme by ammonium sulfate fractionation; Aspergillus oryzae [Ramachandran 2004, Patel 2005]
- partial, by ammonium sulfate precipitation followed by dialysis; Aspergillus flavus [Adejuvon 2018]
- partial, using ammonium sulfate precipitation and dialysis; Lasiodiplodia theobromae [Adejuwon 2011]

References:
[Reddy 1987] Reddy, M.K.; Heda, G.D.; Reddy, J.K. Purification and characterization of alpha-amylase from rat pancreatic acinar carcinoma. Comparison with pancreatic alpha-amylase (1987), Biochem. J., 242, 681-687.
[Obi 1984] Obi, S.K.C.; Odibo, F.J.C. Some properties of a highly thermostable alpha-amylase from a Thermoactibomyces sp. (1984), Can. J. Microbiol., 30, 780-785.
[Kekos 1983] Kekos, D.; Macris, B.J. Production and characterization of amylase from Calvatia gigantea (1983), Appl. Environ. Microbiol., 45, 935-941.
[Medda 1980] Medda, S.; Chandra, A.K. New strains of Bacillus licheniformis and Bacillus coagulans producing thermostable alpha-amylase active at alkaline pH (1980), J. Appl. Bacteriol., 48, 47-58.
[Maentsaelae 1979] Maentsaelae, P.; Zalkin, H. Membrane-bound and soluble extracellular alpha-amylase from Bacillus subtilis (1979), J. Biol. Chem., 254, 8540-8547.
[Allam 1975] Allam, A.M.; Hussein, A.M.; Ragab, A.M. Amylase of the thermophilic actinomycete Thermomonospora vulgaris (1975), Z. Allg. Mikrobiol., 15, 393-398.
[Chiba 1991] Chiba, Y.; Nieda, Y.; Nakayima, T.; Ichishima, E. Unique enzymatic properties of alpha-amylase-III from suspension-cultured rice cells (1991), Agric. Biol. Chem., 55, 901-902.
[Guarna 1995] Guarna, M.M.; Borowsky, R.L. Biochemical properties of amylase isoenzymes from Gammarus palustris. A comparative study (1995), Comp. Biochem. Physiol. B, 112, 619-628.
[Ikawa 1998] Ikawa, K.; Araki, H.; Tsujino, Y.; Hayashi, Y.; Igarashi, K.; Hatada, Y.; Hagihara, H.; Ozawa, T.; Ozaki, K.; Kobayashi, T.; Ito, S. Hyperexpression of the gene for a Bacillus alpha-amylase in Bacillus subtilis cells: enzymatic properties and crystallization of the recombinant enzyme (1998), Biosci. Biotechnol. Biochem., 62, 1720-1725.
[Juge 1998] Juge, N.; Svensson, B.; Williamson, G. Secretion, purification, and characterisation of barley alpha-amylase produced by heterologous gene expression in Aspergillus niger (1998), Appl. Microbiol. Biotechnol., 49, 385-392.
[Adeleye 1990] Adeleye, A.I. Purification and properties of alpha-amylase from Micrococcus varians (1990), J. Basic Microbiol., 30, 717-722.
[Zoltowska 2001] Zoltowska, K. Purification and characterization of alpha-amylases from the intestine and muscle of Ascaris suum (Nematoda) (2001), Acta Biochim. Pol., 48, 763-774.
[Hagihara 2001] Hagihara, H.; Igarashi, K.; Hayashi, Y.; Endo, K.; Ikawa-Kitayama, K.; Ozaki, K.; Kawai, S.; Ito, S. Novel alpha-amylase that is highly resistant to chelating reagents and chemical oxidants from the alkaliphilic Bacillus isolate KSM-K38 (2001), Appl. Environ. Microbiol., 67, 1744-1750.
[Aquino 2003a] Aquino, A.C.; Jorge, J.A.; Terenzi, H.F.; Polizeli, M.L. Studies on a thermostable alpha-amylase from the thermophilic fungus Scytalidium thermophilum (2003), Appl. Microbiol. Biotechnol., 61, 323-328.
[Mar 2003] Mar, S.S.; Mori, H.; Lee, J.H.; Fukuda, K.; Saburi, W.; Fukuhara, A.; Okuyama, M.; Chiba, S.; Kimura, A. Purification, characterization, and sequence analysis of two alpha-amylase isoforms from azuki bean, Vigna angularis, showing different affinity towards beta-cyclodextrin sepharose (2003), Biosci. Biotechnol. Biochem., 67, 1080-1093.
[Petrova 2000] Petrova, S.D.; Ilieva, S.Z.; Bakalova, N.G.; Atev, A.P.; Bhat, M.K.; Kolev, D.N. Production and characterization of extracellular alpha-amylases from the thermophilic fungus Thermomyces lanuginosus (wild and mutant strains) (2000), Biotechnol. Lett., 22, 1619-1624.
[Aguilar 2000] Aguilar, G.; Morlon-Guyot, J.; Trejo-Aguilar, B.; Guyot, J.P. Purification and characterization of an extracellular alpha-amylase produced by Lactobacillus manihotivorans LMG 18010, an amylolytic lactic acid bacterium (2000), Enzyme Microb. Technol., 27, 406-413.
[Wanderley 2004] Wanderley, K.J.; Torres, F.A.; Moraes, L.M.; Ulhoa, C.J. Biochemical characterization of alpha-amylase from the yeast Cryptococcus flavus (2004), FEMS Microbiol. Lett., 231, 165-169.
[Deutch 2002] Deutch, C.E. Characterization of a salt-tolerant extracellular alpha-amylase from Bacillus dipsosauri (2002), Lett. Appl. Microbiol., 35, 78-84.
[Ranwala 2000] Ranwala, A.P.; Miller, W.B. Purification and characterization of an endoamylase from tulip (Tulipa gesneriana) bulbs (2000), Physiol. Plant., 109, 388-395.
[Nirmala 2003] Nirmala, M.; Muralikrishna, G. Three alpha-amylases from malted finger millet (Ragi, Eleusine coracana, Indaf-15) - purification and partial characterization (2003), Phytochemistry, 62, 21-30.
[Momma 2004] Momma, M.; Fujimoto, Z. Expression, crystallization and preliminary X-ray crystallographic studies of Klebsiella pneumoniae maltohexaose-producing alpha-amylase (2004), Acta Crystallogr. Sect. D, 60, 2352-2354.
[Fisher 2006] Fisher, S.Z.; Govindasamy, L.; Tu, C.; Agbandje-McKenna, M.; Silverman, D.N.; Rajaniemi, H.J.; McKenna, R. Structure of human salivary alpha-amylase crystallized in a C-centered monoclinic space group (2006), Acta Crystallogr. Sect. F, 62, 88-93.
[Yang 2004] Yang, S.J.; Lee, H.S.; Park, C.S.; Kim, Y.R.; Moon, T.W.; Park, K.H. Enzymatic analysis of an amylolytic enzyme from the hyperthermophilic archaeon Pyrococcus furiosus reveals its novel catalytic properties as both an alpha-amylase and a cyclodextrin-hydrolyzing enzyme (2004), Appl. Environ. Microbiol., 70, 5988-5995.
[Das 2004] Das, K.; Doley, R.; Mukherjee, A.K. Purification and biochemical characterization of a thermostable, alkaliphilic, extracellular alpha-amylase from Bacillus subtilis DM-03, a strain isolated from the traditional fermented food of India (2004), Biotechnol. Appl. Biochem., 40, 291-298.
[Ramachandran 2004] Ramachandran, S.; Patel, A.K.; Nampoothiri, K.M.; Chandran, S.; Szakacs, G.; Soccol, C.R.; Pandey, A. Alpha amylase from a fungal culture grown on oil cakes and its properties (2004), Braz. Arch. Biol. Technol., 47, 309-317.
[Lombrana 2005] Lombrana, M.; Suarez, P.; San Juan, F. Two forms of alpha-amylase in mantle tissue of Mytilus galloprovincialis: purification and molecular properties of form II (2005), Comp. Biochem. Physiol. B, 142, 56-66.
[Najafi 2005a] Najafi, M.F.; Kembhavi, A. One step purification and characterization of an extracellular alpha-amylase from marine Vibrio sp. (2005), Enzyme Microb. Technol., 36, 535-539.
[Kang 2004] Kang, H.K.; Lee, J.H.; Kim, D.; Day, D.F.; Robyt, J.F.; Park, K.H.; Moon, T.W. Cloning and expression of Lipomyces starkeyi alpha-amylase in Escherichia coli and determination of some of its properties (2004), FEMS Microbiol. Lett., 233, 53-64.
[Tsao 2004] Tsao, C.; Hsu, Y.; Chao, L.; Jiang, S. Purification and characterization of three amylases from viscera of hard clam Meretrix lusoria (2004), Fish. Sci., 70, 174-182.
[De 2005] De, M.; Das, K.P.; Chakrabartty, P.K. Purification and characterization of alpha-amylase from Bacillus amyloliquefaciens NCIM 2829 (2005), Indian J. Biochem. Biophys., 42, 287-294.
[Patel 2005] Patel, A.K.; Nampoothiri, K.M.; Ramachandran, S.; Szakacs, G.; Pandey, A. Partial purification and characterization of alpha-amylase produced by Aspergillus oryzae using spent-brewing grains (2005), Indian J. Biotechnol., 4, 336-341.
[Kanwal 2004] Kanwal, B.; Zia, M.A.; Yasin, M.; Rahman, K.; Sheikh, M.A. Purification and characterization of alpha-amylase from apple (Malus pumila) (2004), Int. J. Agric. Biol., 6, 233-236.
[Franco 2005] Franco, O.L.; Melo, F.R.; Mendes, P.A.; Paes, N.S.; Yokoyama, M.; Coutinho, M.V.; Bloch, C.; Grossi-de-Sa, M.F. Characterization of two Acanthoscelides obtectus alpha-amylases and their inactivation by wheat inhibitors (2005), J. Agric. Food Chem., 53, 1585-1590.
[Matsubara 2004] Matsubara, T.; Ben Ammar, Y.; Anindyawati, T.; Yamamoto, S.; Ito, K.; Iizuka, M.; Minamiura, N. Degradation of raw starch granules by alpha-amylase purified from culture of Aspergillus awamori KT-11 (2004), J. Biochem. Mol. Biol., 37, 422-428.
[Ezeji 2006] Ezeji, T.C.; Bahl, H. Purification, characterization, and synergistic action of phytate-resistant alpha-amylase and alpha-glucosidase from Geobacillus thermodenitrificans HRO10 (2006), J. Biotechnol., 125, 27-38.
[Babacan 2005] Babacan, S.; Rand, A.G. Purification of amylase from honey (2005), J. Food Sci., 70, C413-C418.
[Bernhardsdotter 2005] Bernhardsdotter, E.C.; Ng, J.D.; Garriott, O.K.; Pusey, M.L. Enzymic properties of an alkaline chelator-resistant alpha-amylase from an alkaliphilic Bacillus sp. isolate L1711 (2005), Process Biochem., 40, 2401-2408.
[Demirkan 2005] Demirkan, E.S.; Mikami, B.; Adachi, M.; Higasa, T.; Utsumi, S. alpha-Amylase from B. amyloliquefaciens: purification, characterization, raw starch degradation and expression in E. coli (2005), Process Biochem., 40, 2629-2636.
[Najafi 2005b] Najafi, M.F.; Deobagkar, D.; Deobagkar, D. Purification and characterization of an extracellular alpha-amylase from Bacillus subtilis AX20 (2005), Protein Expr. Purif., 41, 349-354.
[Murakami 2007] Murakami, S.; Nishimoto, H.; Toyama, Y.; Shimamoto, E.; Takenaka, S.; Kaulpiboon, J.; Prousoontorn, M.; Limpaseni, T.; Pongsawasdi, P.; Aoki, K. Purification and characterization of two alkaline, thermotolerant alpha-amylases from Bacillus halodurans 38C-2-1 and expression of the cloned gene in Escherichia coli (2007), Biosci. Biotechnol. Biochem., 71, 2393-2401.
[Suganuma 2007] Suganuma, T.; Fujita, K.; Kitahara, K. Some distinguishable properties between acid-stable and neutral types of alpha-amylases from acid-producing koji (2007), J. Biosci. Bioeng., 104, 353-362.
[Cho 2007] Cho, M.H.; Park, S.E.; Lee, M.H.; Ha, S.J.; Kim, H.Y.; Kim, M.J.; Lee, S.J.; Madsen, S.M.; Park, C.S. Extracellular secretion of a maltogenic amylase from Lactobacillus gasseri ATCC33323 in Lactococcus lactis MG1363 and its application on the production of branched maltooligosaccharides (2007), J. Microbiol. Biotechnol., 17, 1521-1526.
[van der Kaaij 2007] van der Kaaij, R.M.; Janecek, S.; van der Maarel, M.J.; Dijkhuizen, L. Phylogenetic and biochemical characterization of a novel cluster of intracellular fungal alpha-amylase enzymes (2007), Microbiology, 153, 4003-4015.
[Lin 2006b] Lin, L.L.; Chen, P.J.; Liu, J.S.; Wang, W.C.; Lo, H.F. Identification of glutamate residues important for catalytic activity or thermostability of a truncated Bacillus sp. strain TS-23 alpha-amylase by site-directed mutagenesis (2006), Protein J., 25, 232-239.
[Konsoula 2008] Konsoula, Z.; Liakopoulou-Kyriakides, M.; Perysinakis, A.; Chira, P.; Afendra, A.; Drainas, C.; Kyriakidis, D.A. Heterologous expression of a hyperthermophilic alpha-amylase in xanthan gum producing Xanthomonas campestris cells (2008), Appl. Biochem. Biotechnol., 149, 99-108.
[Gangadharan 2009] Gangadharan, D.; Nampoothiri, K.M.; Sivaramakrishnan, S.; Pandey, A. Biochemical characterization of raw-starch-digesting alpha amylase purified from Bacillus amyloliquefaciens (2009), Appl. Biochem. Biotechnol., 158, 653-662.
[Wang 2008] Wang, S.; Lu, Z.; Lu, M.; Qin, S.; Liu, H.; Deng, X.; Lin, Q.; Chen, J. Identification of archaeon-producing hyperthermophilic alpha-amylase and characterization of the alpha-amylase (2008), Appl. Microbiol. Biotechnol., 80, 605-614.
[Tripathi 2008] Tripathi, P.; Hofmann, H.; Kayastha, A.M.; Ulbrich-Hofmann, R. Conformational stability and integrity of alpha-amylase from mung beans: evidence of kinetic intermediate in GdmCl-induced unfolding (2008), Biophys. Chem., 137, 95-99.
[Ueda 2008] Ueda, M.; Asano, T.; Nakazawa, M.; Miyatake, K.; Inouye, K. Purification and characterization of novel raw-starch-digesting and cold-adapted alpha-amylases from Eisenia foetida (2008), Comp. Biochem. Physiol. B, 150, 125-130.
[Alikhajeh 2010] Alikhajeh, J.; Khajeh, K.; Ranjbar, B.; Naderi-Manesh, H.; Lin, Y.H.; Liu, E.; Guan, H.H.; Hsieh, Y.C.; Chuankhayan, P.; Huang, Y.C.; Jeyaraman, J.; Liu, M.Y.; Chen, C.J. Structure of Bacillus amyloliquefaciens alpha-amylase at high resolution: implications for thermal stability (2010), Acta Crystallogr. Sect. F, 66, 121-129.
[Hmidet 2010] Hmidet, N.; Maalej, H.; Haddar, A.; Nasri, M. A Novel alpha-amylase from Bacillus mojavensis A21: Purification and biochemical characterization (2010), Appl. Biochem. Biotechnol., 162, 1018-1030.
[Ghollasi 2010] Ghollasi, M.; Khajeh, K.; Naderi-Manesh, H.; Ghasemi, A. Engineering of a Bacillus alpha-amylase with improved thermostability and calcium independency (2010), Appl. Biochem. Biotechnol., 162, 444-459.
[Park 2010] Park, K.M.; Jun, S.Y.; Choi, K.H.; Park, K.H.; Park, C.S.; Cha, J. Characterization of an exo-acting intracellular alpha-amylase from the hyperthermophilic bacterium Thermotoga neapolitana (2010), Appl. Microbiol. Biotechnol., 86, 555-566.
[Liu 2010a] Liu, Y.; Lu, F.; Chen, G.; Snyder, C.L.; Sun, J.; Li, Y.; Wang, J.; Xiao, J. High-level expression, purification and characterization of a recombinant medium-temperature alpha-amylase from Bacillus subtilis (2010), Biotechnol. Lett., 32, 119-124.
[Ben Elarbi 2009] Ben Elarbi, M.; Khemiri, H.; Jridi, T.; Ben Hamida, J. Purification and characterization of alpha-amylase from safflower (Carthamus tinctorius L.) germinating seeds (2009), C. R. Biol., 332, 426-432.
[Pytelkova 2009] Pytelkova, J.; Hubert, J.; Lepsik, M.; Sobotnik, J.; Sindelka, R.; Krizkova, I.; Horn, M.; Mares, M. Digestive alpha-amylases of the flour moth Ephestia kuehniella--adaptation to alkaline environment and plant inhibitors (2009), FEBS J., 276, 3531-3546.
[Mollania 2010] Mollania, N.; Khajeh, K.; Hosseinkhani, S.; Dabirmanesh, B. Purification and characterization of a thermostable phytate resistant alpha-amylase from Geobacillus sp. LH8 (2010), Int. J. Biol. Macromol., 46, 27-36.
[Asoodeh 2010] Asoodeh, A.; Chamani, J.; Lagzian, M. A novel thermostable, acidophilic alpha-amylase from a new thermophilic Bacillus sp. Ferdowsicous isolated from Ferdows hot mineral spring in Iran: Purification and biochemical characterization (2010), Int. J. Biol. Macromol., 46, 289-297.
[Lopes 2010] Lopes, K.V.; Silva, L.B.; Reis, A.P.; Oliveira, M.G.; Guedes, R.N. Modified alpha-amylase activity among insecticide-resistant and -susceptible strains of the maize weevil, Sitophilus zeamais (2010), J. Insect Physiol., 56, 1050-1057.
[Rashid 2010] Rashid, N.; Ahmed, N.; Saleem Haider, M.; Haque, I. Effective solubilization and single-step purification of Bacillus licheniformis alpha-amylase from insoluble aggregates (2010), Folia Microbiol. (Praha), 55, 133-136.
[Yang 2010a] Yang, C.; Huang, Y.; Chen, C.; Wen, C. Expression of Thermobifida fusca thermostable raw starch digesting alpha-amylase in Pichia pastoris and its application in raw sago starch hydrolysis (2010), J. Ind. Microbiol. Biotechnol., 37, 401-406.
[Yang 2010b] Yang, C.H.; Huang, Y.C.; Chen, C.Y.; Wen, C.Y. Heterologous expression of Thermobifida fusca thermostable alpha-amylase in Yarrowia lipolytica and its application in boiling stable resistant sago starch preparation (2010), J. Ind. Microbiol. Biotechnol., 37, 953-960.
[Wasko 2010] Wasko, A.; Polak-Berecka, M.; Targonski, Z. A new protein of alpha-amylase activity from Lactococcus lactis (2010), J. Microbiol. Biotechnol., 20, 1307-1313.
[Kumari 2010] Kumari, A.; Singh, V.K.; Fitter, J.; Polen, T.; Kayastha, A.M. Alpha-amylase from germinating soybean (Glycine max) seeds - purification, characterization and sequential similarity of conserved and catalytic amino acid residues (2010), Phytochemistry, 71, 1657-1666.
[Balkan 2010] Balkan, B.; Ertan, F. The production of a new fungal alpha-amylase degraded the raw starch by means of solid-state fermentation (2010), Prep. Biochem. Biotechnol., 40, 213-228.
[Liu 2000] Liu, L.; Chen, W.; Jin, C. Cloning and expression of the gene encoding novel alpha-amylase from Sulfolobus shibatae in E. coli (2000), Wei Sheng Wu Xue Bao, 40, 323-326.
[Miura 1999] Miura, Y.; Kettoku, M.; Kato, M.; Kobayashi, K.; Kondo, K. High level production of thermostable alpha-amylase from Sulfolobus solfataricus in high-cell density culture of the food yeast Candida utilis (1999), J. Mol. Microbiol. Biotechnol., 1, 129-134.
[Choi KH 2015] Choi KH, Cha J. Membrane-bound amylopullulanase is essential for starch metabolism of Sulfolobus acidocaldarius DSM639 (2015), Extremophiles, 19, 909-920.
[Hameed 2017] Hameed, U.; Price, I.; Ikram-Ul-Ha, I.; Ke, A.; Wilson, D.; Mirza, O. Functional characterization and crystal structure of thermostable amylase from Thermotoga petrophila, reveals high thermostability and an unusual form of dimerization (2017), Biochim. Biophys. Acta, 1865, 1237-1245 .
[Nithya 2017] Nithya, K.; Muthukumar, C.; Kadaikunnan, S.; Alharbi, N.S.; Khaled, J.M.; Dhanasekaran, D. Purification, characterization, and statistical optimization of a thermostable alpha-amylase from desert actinobacterium Streptomyces fragilis DA7-7 (2017), 3 Biotech, 7, 350 .
[Karim 2018] Karim, K.M.R.; Husaini, A.; Sing, N.N.; Sinang, F.M.; Roslan, H.A.; Hussain, H. Purification of an alpha amylase from Aspergillus flavus NSH9 and molecular characterization of its nucleotide gene sequence (2018), 3 Biotech, 8, 204 .
[Bhanja Dey 2015] Bhanja Dey, T.; Banerjee, R. Purification, biochemical characterization and application of alpha-amylase produced by Aspergillus oryzae IFO-30103 (2015), Biocatal. Agricult. Biotechnol., 4, 83-90 .
[Bhide 2015] Bhide, A.J.; Channale, S.M.; Patil, S.S.; Gupta, V.S.; Ramasamy, S.; Giri, A.P. Biochemical, structural and functional diversity between two digestive alpha-amylases from Helicoverpa armigera (2015), Biochim. Biophys. Acta, 1850, 1719-1728 .
[Abdulaal 2018] Abdulaal, W.H. Purification and characterization of alpha-amylase from Trichoderma pseudokoningii (2018), BMC Biochem., 19, 4 .
[Acer 2016] Acer, O.e.; Bekler, F.M.; Pirinccioglu, H.; Gueven, R.G.; Gueven, K. Purification and characterization of thermostable and detergent-stable alpha-amylase from Anoxybacillus sp. AH1 (2016), Food Technol. Biotechnol., 54, 70-77 .
[Parashar 2017] Parashar, D.; Satyanarayana, T. Production of chimeric acidic alpha-amylase by the recombinant Pichia pastoris and its applications (2017), Front. Microbiol., 8, 493 .
[Channale 2016] Channale, S.M.; Bhide, A.J.; Yadav, Y.; Kashyap, G.; Pawar, P.K.; Maheshwari, V.L.; Ramasamy, S.; Giri, A.P. Characterization of two coleopteran alpha-amylases and molecular insights into their differential inhibition by synthetic alpha-amylase inhibitor, acarbose (2016), Insect Biochem. Mol. Biol., 74, 1-11 .
[Myers 2018] Myers, A.J.; Gondhalekar, A.D.; Fardisi, M.; Pluchar, K.D.; Saltzmann, K.D.; Bennett, G.W.; Scharf, M.E. RNA interference and functional characterization of a tergal gland alpha amylase in the German cockroach, Blattella germanica L. (2018), Insect Mol. Biol., 27, 143-153 .
[Wu 2018] Wu, X.; Wang, Y.; Tong, B.; Chen, X.; Chen, J. Purification and biochemical characterization of a thermostable and acid-stable alpha-amylase from Bacillus licheniformis B4-423 (2018), Int. J. Biol. Macromol., 109, 329-337 .
[Du 2018] Du, R.; Song, Q.; Zhang, Q.; Zhao, F.; Kim, R.C.; Zhou, Z.; Han, Y. Purification and characterization of novel thermostable and Ca-independent alpha-amylase produced by Bacillus amyloliquefaciens BH072 (2018), Int. J. Biol. Macromol., 115, 1151-1156 .
[Sudan 2018] Sudan, S.K.; Kumar, N.; Kaur, I.; Sahni, G. Production, purification and characterization of raw starch hydrolyzing thermostable acidic alpha-amylase from hot springs, India (2018), Int. J. Biol. Macromol., 117, 831-839 .
[Wang 2019] Wang, Y.C.; Zhao, N.; Ma, J.W.; Liu, J.; Yan, Q.J.; Jiang, Z.Q. High-level expression of a novel alpha-amylase from Thermomyces dupontii in Pichia pastoris and its application in maltose syrup production (2019), Int. J. Biol. Macromol., 127, 683-692 .
[Jung 2019] Jung, J.H.; An, Y.K.; Son, S.Y.; Jeong, S.Y.; Seo, D.H.; Kim, M.K.; Park, C.S. Characterization of a novel extracellular alpha-amylase from Ruminococcus bromii ATCC 27255 with neopullulanase-like activity (2019), Int. J. Biol. Macromol., 130, 605-614 .
[Allala 2019] Allala, F.; Bouacem, K.; Boucherba, N.; Azzouz, Z.; Mechri, S.; Sahnoun, M.; Benallaoua, S.; Hacene, H.; Jaouadi, B.; Bouanane-Darenfed, A. Purification, biochemical, and molecular characterization of a novel extracellular thermostable and alkaline alpha-amylase from Tepidimonas fonticaldi strain HB23 (2019), Int. J. Biol. Macromol., 132, 558-574 .
[Homaei 2016] Homaei, A.; Ghanbarzadeh, M.; Monsef, F. Biochemical features and kinetic properties of alpha-amylases from marine organisms (2016), Int. J. Biol. Macromol., 83, 306-314 .
[Santorelli 2016] Santorelli, M.; Maurelli, L.; Pocsfalvi, G.; Fiume, I.; Squillaci, G.; La Cara, F.; Del Monaco, G.; Morana, A. Isolation and characterisation of a novel alpha-amylase from the extreme haloarchaeon Haloterrigena turkmenica (2016), Int. J. Biol. Macromol., 92, 174-184 .
[Lee 2016] Lee, H.W.; Jeon, H.Y.; Choi, H.J.; Kim, N.R.; Choung, W.J.; Koo, Y.S.; Ko, D.S.; You, S.; Shim, J.H. Characterization and application of BiLA, a psychrophilic alpha-amylase from Bifidobacterium longum (2016), J. Agric. Food Chem., 64, 2709-2718 .
[Roohi 2018] Roohi, A.; Kuddus, M. Strain improvement studies on Microbacterium foliorum GA2 for production of alpha-amylase in solid state fermentation Biochemical characteristics and wash performance analysis at low temperatures (2018), J. Gen. Appl. Microbiol., 63, 347-354 .
[Parashar 2016] Parashar, D.; Satyanarayana, T. A chimeric alpha-amylase engineered from Bacillus acidicola and Geobacillus thermoleovorans with improved thermostability and catalytic efficiency (2016), J. Ind. Microbiol. Biotechnol., 43, 473-484 .
[Abdullah 2015] Abdullah, R.; Ikram-Ul-Ha, I. Purification and characterisation of alpha-amylase produced by mutant strain of Aspergillus oryzae EMS-18 (2015), Nat. Prod. Res., 29, 710-716 .
[Shukla 2015] Shukla, R.; Singh, S. Characteristics and thermodynamics of alpha-amylase from thermophilic actinobacterium, Laceyella sacchari TSI-2 (2015), Process Biochem., 50, 2128-2136 .
[Paul 2017] Paul, J.; Lall, B.; Jadhav, S.; Tiwari, K. Parameters optimization and kinetics study of alpha-amylase enzyme of Bacillus sp. MB6 isolated from vegetable waste (2017), Process Biochem., 52, 123-129 .
[Liao 2019] Liao, S.M.; Liang, G.; Zhu, J.; Lu, B.; Peng, L.X.; Wang, Q.Y.; Wei, Y.T.; Zhou, G.P.; Huang, R.B. Influence of calcium ions on the thermal characteristics of alpha-amylase from thermophilic Anoxybacillus sp. GXS-BL (2019), Protein Pept. Lett., 26, 148-157 .
[Adejuwon 2011] Adejuwon, A.O. Nutritional factors affecting the production of alpha-amylase in Lasiodiplodia theobromae Pat. (2011), Biotechnol. Bioinf. Bioeng., 1, 131-135 .
[Adejuvon 2018] Adejuvon, A.; Tsygankova, V.A.; Alonge, A. Effect of cultivation conditions on activity of alpha-amylase from a tropical strain Aspergillus flavus Link (2018), J. Microbiol. Biotechnol. Food Sci., 7, 571-575 .